Complex: RARA complex
Species: Homo sapiens
Database: CORUM
Description: In electrophoretic mobility shift assays, RARA-RXRA heterodimers were found to bind efficiently to CRABP2 retinoic acid-responsive element. A weak binding and transcription activation of RARA homodimers was observed.
Synonyms: NR1B1 complex
Functions: nucleus; cellular response to hormone stimulus; positive regulation of DNA-templated transcription; cellular response to retinoic acid
Drugs: Using electrophoretic mobility shift assays and transcription experiments, it was shown that tretinoin (all-trans retinoic acid; atRA) activates formation and transcription activity of the RARA homodimer (PMID: 8071361).
Cell line: Cos-1 cells
Purification: electrophoretic mobility shift assay
Reference: PMID 8071361

Subunits (1):
- RARA (retinoic acid receptor alpha): Retinoic acid receptor alpha; 2 copies
